Agtr1-Aqp1 complex
Organism: Rattus norvegicus
Source: CORUM 5.0

Subunits:
- Agtr1
- Aqp1